Organism: Bacillus subtilis 168
Source: SubtiWiki

Genes in order:
1. cgeA (BSU_19780): spore crust glycoprotein
2. cgeB (BSU_19790): UDP-glucose-dependent glycosyltransferase

Activated by: gerE, gerR
Sigma factor: sigK

Operon: cgeA to cgeB operon
